A lipid-related gene of Caenorhabditis elegans (LIPID MAPS Proteome Database).

EC Number: 2.7.1.138
Catalytic Activity: ATP + ceramide = ADP + ceramide 1-phosphate.
Function: Catalyzes the phosphorylation of ceramide to form ceramide 1-phosphate. {ECO:0000250}.
Pathway: Lipid metabolism; sphingolipid metabolism.
Similarity: Contains 1 DAGKc domain. {ECO:0000255 PROSITE- ProRule:PRU00783}.
KEGG pathways: Sphingolipid metabolism
GO function: ATP binding (IEA); ceramide kinase activity (IEA); diacylglycerol kinase activity (IEA); NAD+ kinase activity (IEA)
GO process: protein kinase C-activating G-protein coupled receptor signaling pathway (IEA); sphingolipid metabolic process (IEA)
Domains: ATP-NAD kinase-like domain; Diacylglycerol kinase, catalytic domain

This is T10B11.2, Protein T10B11.2 (Caenorhabditis elegans).